Protein: OSBP (oxysterol binding protein)
Species: Oryctolagus cuniculus
Database: PhosphoSitePlus regulatory sites
Protein type: Lipid-binding
UniProt: P16258

Modified sites with a known effect (8):
- S192 phosphorylation: AVKMLAEsDESGDEE | function: molecular association, regulation; intracellular localization | protein binding: VAPA (induced) | note: regulation of Sphingomyelin synthesis. S381A/S3D mutant has enhanced binding and altered localization | PMID 22875984
- S195 phosphorylation: MLAESDEsGDEESVS | function: molecular association, regulation; intracellular localization | protein binding: VAPA (induced) | note: regulation of Sphingomyelin synthesis. S381A/S3D mutant has enhanced binding and altered localization | PMID 22875984
- S200 phosphorylation: DESGDEEsVSQTDKT | function: molecular association, regulation; intracellular localization | protein binding: VAPA (induced) | note: regulation of Sphingomyelin synthesis. S381A/S3D mutant has enhanced binding and altered localization | PMID 22875984
- S242 phosphorylation: TALQRSLsELESLKL | function: intracellular localization | process: exocytosis, inhibited | note: impairment of CERT translocation to the Golgi; promotes Golgi fragmentation | PMID 20444975
- S381 phosphorylation: LGHKRTGsNISGASS | function: molecular association, regulation; intracellular localization; phosphorylation | protein binding: VAPA (disrupted) | note: phosphorylation of downstream serine residues. S381A/S3D double mutant has enhanced binding and altered localization. Regulation of sphingomyelin synthesis. | PMID 11441133; 22875984
- S384 phosphorylation: KRTGSNIsGASSDIS | function: phosphorylation | note: S381 promotes subsequent phosphorylation of serines 384 and 387 | PMID 11441133
- S387 phosphorylation: GSNISGAsSDISLDE | function: phosphorylation | note: S381 promotes subsequent phosphorylation of serines 384 and 387 | PMID 11441133
- Y396 phosphorylation: DISLDEQyKHQLEET | function: activity, induced | note: Y396F mutant inhibits oxysterol-mediated phosphorylation and activation of Stat3 | PMID 18230613
